Enzyme: dolichyl-phosphatase
EC 3.1.3.51
Class: Hydrolases > Acting on ester bonds > Phosphoric-monoester hydrolases
Systematic name: dolichyl-phosphate phosphohydrolase
Also called: dolichol phosphate phosphatase; dolichol phosphatase; dolichol monophosphatase; dolichyl monophosphate phosphatase; dolichyl phosphate phosphatase; polyisoprenyl phosphate phosphatase; polyprenylphosphate phosphatase; Dol-P phosphatase

Reaction
* dolichyl phosphate + H2O = dolichol + phosphate

Reactions in KEGG
* Dolichyl phosphate + H2O <=> Dolichol + Orthophosphate (R01003)

Substrates
* dolichyl phosphate; H2O

Products
* dolichol; phosphate

Pathways
* N-Glycan biosynthesis (map00510)
* Metabolic pathways (map01100)

History
* EC 3.1.3.51 created 1984

References
* Adrian GS and Keenan RW. A dolichyl phosphate-cleaving acid phosphatase from Tetrahymena pyriformis. Biochim Biophys Acta 575:431-8 (1979) PMID:229909
* Rip JW et al. Localization of a dolichyl phosphate phosphatase in plasma membranes of rat liver. J Biol Chem 256:1929-34 (1981) PMID:6257694
* Wedgwood JF and Strominger JL. Enzymatic activities in cultured human lymphocytes that dephosphorylate dolichyl pyrophosphate and dolichyl phosphate. J Biol Chem 255:1120-3 (1980) PMID:6243292
